Regulon: NagQ regulon
Species: Paracoccus denitrificans PD1222
Database: RegPrecise 3
Biological process: N-acetylglucosamine utilization
Effector: N-acetylglucosamine
Regulator family: GntR/Others
Regulator locus tag: Pden_2475
Regulog: NagQ - Rhodobacterales
Regulator type: Transcription factor
Regulation mode: repressor
Size: 9 genes in 2 operons
Method: comparative genomics reconstruction; positions are relative to the first gene's start codon

Regulated operons:
- murQ-nagT-nagU-nagV-nagW. Site: GATACCAAAACAATACCA at -132 (score -2). Genes: murQ (Pden_2473): N-acetylmuramic acid 6-phosphate etherase (EC 4.2.-.-); nagT (Pden_2472): N-Acetyl-D-glucosamine ABC transport system, sugar-binding protein; nagU (Pden_2471): N-Acetyl-D-glucosamine ABC transport system, permease protein 1; nagV (Pden_2470): N-Acetyl-D-glucosamine ABC transport system, permease protein 2; nagW (Pden_2469): N-Acetyl-D-glucosamine ABC transport system ATP-binding protein.
- nagK-nagQ-nagB2-nagA. Site: TGGTATTGTTTTGGTATC at -38 (score 6.3). Genes: nagK (Pden_2474): N-acetylglucosamine kinase of eukaryotic type (EC 2.7.1.59); nagQ (Pden_2475): Transcriptional regulator of N-Acetylglucosamine utilization, GntR family; nagB2 (Pden_2476): Glucosamine-6-phosphate deaminase [isomerizing], alternative (EC 3.5.99.6); nagA (Pden_2477): N-acetylglucosamine-6-phosphate deacetylase (EC 3.5.1.25).
